AKT(PKB) activation signaling ( PDGF signaling pathway )

Organism: Homo sapiens
Source: INOH (Pathway Commons 12) MI0036138

References, PMID: 18466115, 9739761, 17988211

Steps in order:

Step 1. Phosphorylation reaction
Equation: PIP2 -> PIP3
Compartment: plasma membrane (intrinsic to internal side of plasmamembrane)
Catalysed by: p110 [plasma membrane (extrinsic to internal side of plasma membrane)]
Where:
  PIP2 = 1-phosphatidyl-1D-myo-inositol 4,5-bisphosphate
  PIP3 = 1-phosphatidyl-1D-myo-inositol 3,4,5-trisphosphate
  p110: any of PIK3CD, PIK3CB, PIK3CA
References, PMID: 10508235
Next: step 3, step 2

Step 2. Binding
Equation: Akt [cytosol] + PIP3 [plasma membrane (intrinsic to internal side of plasmamembrane)] -> PIP3:Akt {form 1} [plasma membrane]
Where:
  Akt: any of AKT1, AKT3, AKT2
  PIP3:Akt {form 1} = complex of Akt, PIP3
References, PMID: 17604717, 17097148, 17988211, 19143635, 9739761
Next: step 4

Step 3. Binding
Equation: PIP3 [plasma membrane (intrinsic to internal side of plasmamembrane)] + PDK1 [cytosol] -> PIP3:PDK1 {form 1} [plasma membrane]
Where:
  PDK1: any of PDPK1
  PIP3:PDK1 {form 1} = complex of PDK1, PIP3
References, PMID: 17604717, 17097148, 17988211, 19143635
Next: step 4

Step 4. Phosphorylation reaction
Equation: Akt -> Akt_p {phosphorylated at 308}
Compartment: plasma membrane (extrinsic to internal side of plasma membrane)
Catalysed by: PDK1
Where:
  Akt_p: any of AKT1, AKT3, AKT2
References, PMID: 17604717, 16516475, 17988211, 19143635

Participating genes (7): AKT1, AKT2, AKT3, PDPK1, PIK3CA, PIK3CB, PIK3CD